EC 3.1.3.54: fructose-2,6-bisphosphate 6-phosphatase (BRENDA)
KEGG pathways: Fructose and mannose metabolism

Purwin, C.; Laux, M.; Holzer, H. Fructose 2-phosphate, an intermediate of the dephosphorylation of fructose 2,6-bisphosphate with a purified yeast enzyme (1987), Eur. J. Biochem., 164, 27-30.
Organisms: Saccharomyces cerevisiae
Natural substrates and products: D-fructose 2,6-bisphosphate + H2O -> D-fructose 2-phosphate + phosphate
Substrates and products: 4-nitrophenyl phosphate + H2O -> 4-nitrophenol + phosphate
Metals and ions: Mg2+ (required, half-maximal activity at 0.15 mM)
Inhibitors (-): diphosphate (50% inhibition at 0.3 mM); phosphate (50% inhibition at 0.9 mM)
KM: 0.006 mM for D-fructose 2,6-bisphosphate
Subunits: dimer (2 * 60000, SDS-PAGE)
Molecular weight: 60000 Da (2 * 60000, SDS-PAGE); 120000 Da (gel filtration)
pH optimum: 6 (with D-fructose 2,6-bisphosphate as substrate); 8 (above, 4-nitrophenyl phosphate)
Temperature optimum: 30 °C (assay at)

Purwin, C.; Laux, M.; Holzer, H. Fructofuranose 2-phosphate is the product of dephosphorylation of fructose 2,6-bisphosphate (1987), Eur. J. Biochem., 165, 543-545.
Organisms: Saccharomyces cerevisiae
Natural substrates and products: D-fructose 2,6-bisphosphate + H2O -> D-fructose 2-phosphate + phosphate
Substrates and products: D-fructose 2,6-bisphosphate + H2O -> D-fructose 2-phosphate + phosphate (product: synonym: furanose)

Plankert, U.; Purwin, C.; Holzer, H. Yeast fructose-2,6-bisphosphate 6-phosphatase is encoded by PHO8, the gene for nonspecific repressible alkaline phosphatase (1991), Eur. J. Biochem., 196, 191-196.
Organisms: Saccharomyces cerevisiae, Saccharomyces cerevisiae M1
Natural substrates and products: D-fructose 2,6-bisphosphate + H2O -> D-fructose 2-phosphate + phosphate [Saccharomyces cerevisiae, Saccharomyces cerevisiae M1]
Substrates and products: 4-nitrophenyl phosphate + H2O -> 4-nitrophenol + phosphate [Saccharomyces cerevisiae, Saccharomyces cerevisiae M1]
Metals and ions: Cu2+ (dimer contains 1.3 mol copper per mol of subunit) [Saccharomyces cerevisiae]; Zn2+ (dimer contains 1.5 mol zinc per mol of subunit) [Saccharomyces cerevisiae]
Inhibitors (-): 1,10-phenanthroline [Saccharomyces cerevisiae]; Neocuproine (i.e. 2,9-dimethyl-1,10-phenanthroline, 0.1 mM Zn2+ stabilizes the activity) [Saccharomyces cerevisiae]
Localisation: vacuole [Saccharomyces cerevisiae]
Post-translational modification: glycoprotein [Saccharomyces cerevisiae]
pH optimum: 6-6.5 (D-fructose 2,6-bisphosphate) [Saccharomyces cerevisiae]; 6 (with D-fructose 2,6-bisphosphate as substrate) [Saccharomyces cerevisiae]; 9 (above, 4-nitrophenyl phosphate) [Saccharomyces cerevisiae]
pH range: 4-7.5 (pH 4: about 25% of activity maximum, pH 7.5: about 20% of activity maximum, fructose 2,6-bisphosphate) [Saccharomyces cerevisiae]
Temperature optimum: 30 °C (assay at) [Saccharomyces cerevisiae]
Thermal stability: 30 °C (pH 7.7, about 60% loss of activity after 15 min, fructose-2,6-bisphosphate 6-phosphohydrolase activity) [Saccharomyces cerevisiae]; 40 °C (pH 7.0, 5 min, stable, fructose-2,6-bisphosphate 6-phosphohydrolase activity) [Saccharomyces cerevisiae]; 50 °C (pH 7.0, 5 min, about 30% loss of activity, fructose-2,6-bisphosphate 6-phosphohydrolase activity) [Saccharomyces cerevisiae]; 60 °C (pH 7.0, 5 min, about 70% loss of activity, fructose-2,6-bisphosphate 6-phosphohydrolase activity) [Saccharomyces cerevisiae]
Purification: 7000fold, strain M1 [Saccharomyces cerevisiae]

Plankert, U.; Purwin, C.; Holzer, H. Characterization of yeast fructose-2,6-bisphosphate 6-phosphatase (1988), FEBS Lett., 239, 69-72.
Organisms: Saccharomyces cerevisiae
Natural substrates and products: D-fructose 2,6-bisphosphate + H2O -> D-fructose 2-phosphate + phosphate (participates in maintenance of a steady state level of fructose 2,6-bisphosphate)
Substrates and products: D-fructose 2,6-bisphosphate + H2O -> D-fructose 2-phosphate + phosphate
Inhibitors (-): D-Fructose 2-phosphate (50% inhibition at 0.008 mM); D-fructose 6-phosphate (50% inhibition at 0.08 mM); D-glucose 6-phosphate (50% inhibition at 0.045 mM); no inhibitor: fructose
KM: 0.0072 mM for D-fructose 2,6-bisphosphate (pH 6.0); 0.079 mM for D-fructose 2,6-bisphosphate (pH 7.0)
pH optimum: 6-6.5 (D-fructose 2,6-bisphosphate)